A drug

## Properties
  Formula: C16H20ClN3O3S
  Exact mass: 369.0914
  Mol weight: 369.87

## Efficacy
  Antihypertensive, Na+Cl- symport inhibitor

## Targets
  SLC12A3 (TSC)

## Class
  Cardiovascular agent
  DG03231  Antihypertensive
  DG02992  Thiazide related diuretic
  DG01690  Sulfonamide diuretic
  DG02992  Thiazide related diuretic

The drug described above: Tripamide (JAN/USAN/INN)
KEGG drug D01895
Also called: Normonal (TN)

## Classification
  Drug groups > Cardiovascular agent > DG03231  Antihypertensive > DG02992  Thiazide related diuretic
  Drug groups > Cardiovascular agent > DG01690  Sulfonamide diuretic > DG02992  Thiazide related diuretic
  Target-based classification of drugs > Transporters > Solute carrier family > SLC12 > SLC12A3 (TSC)

## Cross-references
  CAS: 73803-48-2
  PubChem: 7848957
  LigandBox: D01895
  NIKKAJI: J3.425H
